Pathway: L-lysine biosynthesis via DAP pathway
Organism: Coix lacryma-jobi (Job's tears)

Class: Amino-acid biosynthesis

Sub-pathway: (S)-tetrahydrodipicolinate from L-aspartate
Step 3 of 4: 4-hydroxy-tetrahydrodipicolinate synthase, chloroplastic, gene DAPA, UniProt Q39535, EC 4.3.3.7
  L-aspartate 4-semialdehyde + pyruvate = (2S,4S)-4-hydroxy-2,3,4,5-tetrahydrodipicolinate + H2O + H(+) [RHEA:34171]
  Location: Plastid, chloroplast
